A compound

Properties
  Formula: C13H10N2O
  Exact mass: 210.0793
  Mol weight: 210.23

Reactions
  5-Methylphenazine-1-carboxylate + NADH + Oxygen <=> this compound + NAD+ + CO2 + H2O (R11346, EC 1.14.13.218)

Pathways
  Phenazine biosynthesis (map00405)
  Metabolic pathways (map01100)
  Biosynthesis of secondary metabolites (map01110)

Modules
  Pyocyanine biosynthesis, chorismate => this compound (M00835)

Classification
  Secondary metabolites in pathway maps [br08011.html] > Biosynthetic pathways and modules of secondary metabolites

The compound described above: Pyocyanine
KEGG compound C01748
Also called: Pyocyanin; 5-Methylphenazin-5-ium-1-olate; 5-Methylphenazin-1(5H)-one

Cross-references
  CAS: 85-66-5
  PubChem: 4882
  ChEBI: 8653
  PDB-CCD: 3J8[PDBj]
  NIKKAJI: J11.662I
